Text mining of the figure suggests these Homo sapiens genes: CD9, CD81, CD63

Caption: Classification of EVs and composition of exosomes. The left panel depicts the three primary types of EVs secreted by cells: exosomes (30–150 nm), derived from the endosomal pathway and released via exocytosis; microvesicles (100–1000 nm), produced by plasma membrane budding; and apoptotic bodies (50–5000 nm), released during programmed cell death. The right panel shows the molecular composition of exosomes, containing lipids, proteins, enzymes, and nucleic acids. Their membranes contain tetraspanins, transporters, transferrin receptors, MHC-I/II molecules, lipid rafts, and adhesion molecules
Paper: Extracellular vesicles in chronic wound therapy: engineering strategies and advanced delivery systems for enhanced regeneration. Le Ding, et al. Mater Today Bio. 2025 Dec;35(NA). PMC13014227, F1
Pathway figure: Classification of EVs and composition of exosomes
